prfA to yfkF operon
Bacillus subtilis 168, SubtiWiki

Genes in order:
1. prfA (BSU_37010): peptide chain release factor 1
2. prmC (BSU_37000): N5-glutamine methyltransferase
3. yfkF (BSU_07910): unknown
